# Early-onset vitamin B6-dependent epilepsy
KEGG disease H02250
Category: Nervous system disease

Early-onset vitamin B6-dependent epilepsy (EPVB6D) is an autosomal recessive disease, recently associated to mutations in PLPBP (PROSC) gene. PLPBP encodes a protein involved in pyridoxal phosphate (PLP) homeostasis. If patients are not effectively treated with vitamin B6 supplementation, they will have epilepsy with developmental delay early in life.

[Genes]
- PLPBP (pyridoxal phosphate binding protein)

[Parent group]
- Early-onset epilepsy

[Classification]
- Human diseases in ICD-11 classification > 08 Diseases of the nervous system > Epilepsy or seizures > 8A61  Genetic or presumed genetic syndromes primarily expressed as epilepsy

[Cross-references]
- ICD-11: 8A61.0Y
- OMIM: 617290

[References]
- Darin N et al. Mutations in PROSC Disrupt Cellular Pyridoxal Phosphate Homeostasis and Cause Vitamin-B6-Dependent Epilepsy. Am J Hum Genet 99:1325-1337 (2016) doi:10.1016/j.ajhg.2016.10.011
- Tremino L et al. Insight into vitamin B6 -dependent epilepsy due to PLPBP (previously PROSC) missense mutations. Hum Mutat 39:1002-1013 (2018) doi:10.1002/humu.23540
